celastrol
Cricetulus griseus, Comparative Toxicogenomics Database, MeSH C050414

Interactions in context:
- [celastrol co-treated with CNR2 protein] results in increased phosphorylation of MAPK1 protein (PMID 31901889)
- [celastrol co-treated with CNR2 protein] results in increased phosphorylation of MAPK3 protein (PMID 31901889)
- iodopravadoline inhibits the reaction [[celastrol co-treated with CNR2 protein] results in increased phosphorylation of MAPK1 protein] (PMID 31901889)
- iodopravadoline inhibits the reaction [[celastrol co-treated with CNR2 protein] results in increased phosphorylation of MAPK3 protein] (PMID 31901889)
